Ortholog: benzoyl-CoA-dihydrodiol lyase
KEGG ortholog K15513
Symbol: boxC
EC: 4.1.2.44

Reactions catalysed
  2,3-Epoxy-2,3-dihydrobenzoyl-CoA + 2 H2O <=> 3,4-Didehydroadipyl-CoA semialdehyde + Formate (R09556)

Pathways
  Benzoate degradation (map00362)

Functional classification
  Enzymes > 4. Lyases > 4.1  Carbon-carbon lyases > 4.1.2  Aldehyde-lyases > 4.1.2.44  2,3-epoxybenzoyl-CoA dihydrolase

References
  Zaar A et al. New enzymes involved in aerobic benzoate metabolism in Azoarcus evansii. Mol Microbiol 54:223-38 (2004) PMID:15458418
